Receptor: Pcdhb1
Organism: Mus musculus

Ligands in cell-cell communication lists:
Pcdhb1: listed by CellChatDB v2, ConnectomeDB2025; PCDH signalling; cell-cell contact; PMID 35253643, 32694982, 25171406